# NrdR regulon

Organism: Proteus mirabilis HI4320
Source: RegPrecise 3
Regulator type: Transcription factor
Regulation mode: repressor
Size: 9 genes in 3 operons
Method: comparative genomics reconstruction; positions are relative to the first gene's start codon

Regulated operons:
Operon nrdA-nrdB-yfaE
  Sites: TACCATTATCTTGTTA at -169 (score 3.3); CCCCTATATATTGTGT at -137 (score 5.6)
  nrdA (PMI1734): Ribonucleotide reductase of class Ia (aerobic), alpha subunit (EC 1.17.4.1)
  nrdB (PMI1735): Ribonucleotide reductase of class Ia (aerobic), beta subunit (EC 1.17.4.1)
  yfaE (PMI1736): ferredoxin
Operon nrdH-nrdI-nrdE-nrdF
  Sites: ACACCATATCTAGTGT at -107 (score 4.9); AACCTATATATAGTAT at -76 (score 5.6)
  nrdH (PMI0416): Glutaredoxin-like protein NrdH, required for reduction of Ribonucleotide reductase class Ib
  nrdI (PMI0415): Ribonucleotide reductase stimulatory protein NrdI
  nrdE (PMI0414): Ribonucleotide reductase of class Ib (aerobic), alpha subunit (EC 1.17.4.1)
  nrdF (PMI0413): Ribonucleotide reductase of class Ib (aerobic), beta subunit (EC 1.17.4.1)
Operon nrdD-nrdG
  Sites: TTACTATATATTGTGC at -143 (score 4.7); ATACAACATATAGTAA at -111 (score 4.2)
  nrdD (PMI3451): Ribonucleotide reductase of class III (anaerobic), large subunit (EC 1.17.4.2)
  nrdG (PMI3450): Ribonucleotide reductase of class III (anaerobic), activating protein (EC 1.97.1.4)

Biological process: Ribonucleotide reductases
Effector: Deoxyribonucleotides
Regulator family: NrdR
Regulator locus tag: PMI0080
Regulog: NrdR - Enterobacteriales
